methyl bromide
Homo sapiens, Comparative Toxicogenomics Database, MeSH C005218

Interactions in context:
- GSTT1 protein results in increased metabolism of methyl bromide (PMID 11305778)

Effects on cell and tissue processes:
- methyl bromide affects nervous system process, in Central Nervous System (PMID 32745138)
